TERRA Incognita at chromosome ends
TERRA Incognita at chromosome ends. Stéphane Coulon, et al. EMBO Rep. 2016 Jul;17(7):933-934. PMC4931555, F1

In response to telomere erosion, Rap1 is released from telomeres, and G‐rich TERRA transcription is induced. G‐rich TERRA molecules exert an inhibitory effect on telomerase by competing with telomeres for telomerase binding. Moravec et al show that G‐rich TERRA molecules are cleaved and polyadenylated, presumably by CPF‐CF, thereby generating polyadenylated TERRA molecules containing few or no telomeric sequences. In this scenario, the G‐rich TERRA would be degraded by the 5′–3′ exoribonuclease Dhp1/Rat1/Xrn2. The polyadenylated TERRA generated by the termination pathway interacts with the catalytic subunit of telomerase and promotes the nucleation of telomerase at the transcribed telomere. As a result, the short telomere is specifically elongated. In this model, we expect mutations affecting the exoribonuclease activity to inhibit telomerase activity.

Possible Homo sapiens genes, matched automatically to the figure's text: CCR8, NIN, ZBTB18, TERF1, TERF2IP, ENG
